Pathway figure: HFD activates genes involved in inflammation and tumorigenesis
Paper: High-fat diet induced leptin and Wnt expression: RNA-sequencing and pathway analysis of mouse colonic tissue and tumors. Harrison M. Penrose, et al. Carcinogenesis. 2017 Mar;38(3):302-311. PMC5862315, Figure 4
Automatic matches of the figure's words to Homo sapiens gene names (unchecked): LEP, WNT10A, S100A8, WNT7B, ADIPOQ, ADCY1, S100A9, MMP7, LTF, MMP10, KRT1, MMP13, SPP1, ADCY8, KRT16, GJB6, MMP8, NTS, FZD10, GATA3, MMP20, ADAM8, MMP3, SELP, MMP9, DUOXA1, WNT3, PLAT, PGF, HCAR2, WNT10B, TCF7, HMOX1, ACKR2, MMP28, ACKR3, TGFB1, MED4, PTPN1, FKBP1A, MED30, CUL1, BCL2L1, STAT3, SRC, PTK2, LEPR, JAK2

Caption: HFD activates genes involved in inflammation and tumorigenesis. (A) Heatmap gene analysis of the transcripts significantly elevated in HFD colon and tumors (RD and HFD) indicated leptin and Wnt as the top expressed genes (FDR < 0.05, IPA). (B) qPCR confirmed upregulation of leptin and Wnt expression from colon and tumors of mice on RD and HFD (n = 3, *P < 0.05 relative to RD colon). (C) Pathway analysis of differentially expressed transcripts from HFD colon or tumors indicated that additional dysregulated transcripts were connected with leptin and with Wnt (activation color score: red: ↑ expression, green: ↓ expression) (FDR < 0.05, IPA). (D) Alterations in expression of leptin pathway members: leptin (LEP), leptin receptor (LEPR), janus kinase 2 (JAK2) and signal transducer and activator of transcription 3 (STAT3) in human colorectal cancer. Individual genes are represented as rows, whereas individual colon cancer cases are shown as columns (cBioPortal.org). (E) Network analysis indicated additional transcripts associated with leptin signaling as consistently upregulated in human colon cancer patients (cbioportal.org). (F) Survival analysis of colon cancer patients with leptin pathway alterations (cbioportal.org).
